References for The Bluetongue Virus Non-Structural Protein 3 Viroporin (NS3) Family (TC 1.A.93)
============================================================

Chacko, N., N.N. Mohanty, S.K. Biswas, K. Chand, R. Yogisharadhya, A.B. Pandey, B. Mondal, and S.B. Shivachandra. (2015). A coiled-coil motif in non-structural protein 3 (NS3) of bluetongue virus forms an oligomer. Virus Genes 51: 244-251.
Han, Z. and R.N. Harty. (2004). The NS3 protein of bluetongue virus exhibits viroporin-like properties. J. Biol. Chem. 279: 43092-43097.